Map3k2 (MGI:MGI:1346873)
Organism: Mus musculus
Type: Gene Ontology causal activity model

Annotated activities:
- Map3k2 has protein kinase activity [sequence orthology: PMID 15001576]